Pathway: fatty acid biosynthesis
Organism: Xanthomonas campestris pv. campestris (strain 8004)

Class: Lipid metabolism

Member: Acyl carrier protein, gene acpP (XC_3226), UniProt Q4URQ3
  Location: Cytoplasm
  Function: Carrier of the growing fatty acid chain in fatty acid biosynthesis.
  Evidence for the pathway: by sequence model
Member: 3-hydroxydecanoyl-[acyl-carrier-protein] dehydratase, gene fabA (XC_3651), UniProt Q4UQI1, EC 4.2.1.59, 5.3.3.14
  a (3R)-hydroxyacyl-[ACP] = a (2E)-enoyl-[ACP] + H2O [RHEA:13097]
  (3R)-hydroxydecanoyl-[ACP] = (2E)-decenoyl-[ACP] + H2O [RHEA:41860]
  (2E)-decenoyl-[ACP] = (3Z)-decenoyl-[ACP] [RHEA:23568]
  Location: Cytoplasm
  Function: Necessary for the introduction of cis unsaturation into fatty acids. Catalyzes the dehydration of (3R)-3-hydroxydecanoyl-ACP to E-(2)-decenoyl-ACP and then its isomerization to Z-(3)-decenoyl-ACP. Can catalyze the dehydratase reaction for beta-hydroxyacyl-ACPs with saturated chain lengths up to 16:0, being most active on intermediate chain length.
  Evidence for the pathway: by sequence model
Member: Beta-ketoacyl-[acyl-carrier-protein] synthase III, gene fabH (XC_3229), UniProt Q4URQ0, EC 2.3.1.180, 2.3.1.300
  butanoyl-CoA + malonyl-[ACP] + H(+) => 3-oxohexanoyl-[ACP] + CO2 + CoA [RHEA:42248] PMID:27595587
  hexanoyl-CoA + malonyl-[ACP] + H(+) => 3-oxooctanoyl-[ACP] + CO2 + CoA [RHEA:42256] PMID:27595587
  octanoyl-CoA + malonyl-[ACP] + H(+) => 3-oxodecanoyl-[ACP] + CO2 + CoA [RHEA:42264] PMID:27595587
  decanoyl-CoA + malonyl-[ACP] + H(+) => 3-oxododecanoyl-[ACP] + CO2 + CoA [RHEA:43652] PMID:27595587
  2-methylpropanoyl-CoA + malonyl-[ACP] + H(+) => 4-methyl-3-oxopentanoyl-[ACP] + CO2 + CoA [RHEA:42268] PMID:27595587
  3-methylbutanoyl-CoA + malonyl-[ACP] + H(+) => 5-methyl-3-oxohexanoyl-[ACP] + CO2 + CoA [RHEA:42272] PMID:27595587
  malonyl-[ACP] + acetyl-CoA + H(+) => 3-oxobutanoyl-[ACP] + CO2 + CoA [RHEA:12080] PMID:27595587
  Location: Cytoplasm
  Evidence for the pathway: curator inference (PMID:27595587)
Member: Enoyl-[acyl-carrier-protein] reductase [NADH], gene fabV (XC_0119), UniProt Q4V0G3, EC 1.3.1.9
  a 2,3-saturated acyl-[ACP] + NAD(+) = a (2E)-enoyl-[ACP] + NADH + H(+) [RHEA:10240]
  Function: Involved in the final reduction of the elongation cycle of fatty acid synthesis (FAS II). Catalyzes the reduction of a carbon-carbon double bond in an enoyl moiety that is covalently linked to an acyl carrier protein (ACP).
  Evidence for the pathway: by sequence model
